Text mining of the figure suggests these Homo sapiens genes: TLR1, TLR2, TLR3, TLR4, TLR5, TLR6, TLR7, TLR8, TLR9, TLR10, CD40, ARHGEF7, ASCC1, H3P40, REL, RELA, SYT1, GORASP1, WNK1, IKBKG, CHUK, IKBKB, IKBKE, TBK1

Caption: Reactive oxygen species (ROS)-mediated activation of the NF-κB signaling pathway. ROS, either produced endogenously or induced by extracellular stimuli, promote the activation of the IκB kinase (IKK) complex (IKKα, IKKβ, and IKKγ). Activated IKK phosphorylates IκB, the inhibitory subunit of the cytoplasmic NF-κB complex (p50/p65 or p50/c-Rel). ROS has also been shown to activate NF-κB through alternative IκB phosphorylation. Phosphorylated IκB undergoes ubiquitination and subsequent proteasomal degradation, liberating the NF-κB dimer. The released NF-κB translocates into the nucleus, where it binds DNA and activates the transcription of pro-inflammatory and immune response genes. ROS also modulate the DNA binding of NF-κB and amplify transcriptional activity, creating a feed-forward loop in inflammation. Created in https://BioRender.com (accessed on 15 May 2025)
Paper: Redox Imbalance in Inflammation: The Interplay of Oxidative and Reductive Stress. Francesco Bellanti, et al. Antioxidants (Basel). 2025 Jun;14(6). PMC12189482, F1
Pathway figure: Reactive oxygen species (ROS)-mediated activation of the NFKB signaling pathway
